Reaction: 3alpha,21-dihydroxy-5alpha-pregnan-20-one:NADP+ 3-oxidoreductase (A-specific)
KEGG reaction R08955

Equation:
5alpha-Dihydrodeoxycorticosterone + NADPH + H+ <=> Allotetrahydrodeoxycorticosterone + NADP+

Compounds:
  NADPH (C00005, C21H30N7O17P3)
  NADP+ (C00006, C21H29N7O17P3)
  H+ (C00080, H)
  Allotetrahydrodeoxycorticosterone (C13713, C21H34O3)
  5alpha-Dihydrodeoxycorticosterone (C18040, C21H32O3)

Substrate-product pairs:
  NADPH / NADP+ (RC00001)
  Allotetrahydrodeoxycorticosterone / 5alpha-Dihydrodeoxycorticosterone (RC00144)

Pathways:
  Steroid hormone biosynthesis (map00140)

Enzymes:
  3alpha-hydroxysteroid 3-dehydrogenase (Re-specific) (EC 1.1.1.213)

Orthologs:
  3alpha-hydroxysteroid 3-dehydrogenase (AKR1C2, K00089): human AKR1C1, AKR1C2
  aldo-keto reductase family 1 member C3 (AKR1C3, K04119): human AKR1C8, AKR1C3
